MNXR196032: R07802

Reaction: (2E)-2-hydroxypenta-2,4-dienoate (MNXM1107795) + phthalate (MNXM1245) + H(+) (MNXM1) = 2-Hydroxy-6-oxo-6-(2-carboxyphenyl)-hexa-2,4-dienoate (MNXM1364762) + H2O (WATER)
Mass and charge balanced.
EC numbers: 3.7.1.-

The same reaction in each source database:
- ModelSEED rxn07609 (R07802): H2O + 2-Hydroxy-6-oxo-6-(2-carboxyphenyl)-hexa-2,4-dienoate = H+ + Oxopent-4-enoate + Phthalate
- ModelSEED rxn23795 (RXN-2506.c): H2O + 2-hydroxy-6-(2-carboxyphenyl)-6-oxo-2,4-hexadienoate = H+ + Oxopent-4-enoate + Phthalate
